Organism: Arabidopsis thaliana
Source: PlantGSEA

Genes (33):
TAFII15, PBRP, TAF2, TAF5, AT4G24440, HAF01, TAF6B, AT1G07470, AT1G75510, TAF13, TAFII59, TAF7, TAF11b, GTF2H2, AT1G18340, AT4G21010, TBP1, TBP2, AT3G61420, RAP74, AT1G55750, AT1G03280, AT4G10680, AT3G10330, TAF11,
HAF2, TAF12, AT4G17020, TAFII21, AT4G20330, AT3G52270, TFIIB, pBRP2

Set: KEGG_BASAL_TRANSCRIPTION_FACTORS
Basal transcription factors
Collection: other
